Organism: Shewanella denitrificans (strain OS217 / ATCC BAA-1090 / DSM 15013)

Sub-pathway: D-ribose 5-phosphate from D-ribulose 5-phosphate (non-oxidative stage)
Step 1 of 1: Ribose-5-phosphate isomerase A, gene rpiA (Sden_1092), UniProt Q12Q96, EC 5.3.1.6
  aldehydo-D-ribose 5-phosphate = D-ribulose 5-phosphate [RHEA:14657]
  Function: Catalyzes the reversible conversion of ribose-5-phosphate to ribulose 5-phosphate.
  Evidence for the pathway: by sequence model

Sub-pathway: D-glyceraldehyde 3-phosphate and beta-D-fructose 6-phosphate from D-ribose 5-phosphate and D-xylulose 5-phosphate (non-oxidative stage)
Step 2 of 3: Transaldolase, gene tal (Sden_2734), UniProt Q12KL3, EC 2.2.1.2
  D-sedoheptulose 7-phosphate + D-glyceraldehyde 3-phosphate = D-erythrose 4-phosphate + beta-D-fructose 6-phosphate [RHEA:17053]
  Location: Cytoplasm
  Function: Transaldolase involved in the non-oxidative phase in the pentose phosphate pathway. Catalyzes the reversible conversion of sedoheptulose-7-phosphate and D-glyceraldehyde 3-phosphate into erythrose-4-phosphate and beta-D-fructose 6-phosphate. Transaldolase is important for the balance of metabolites in the pentose-phosphate pathway.
  Evidence for the pathway: by sequence model

Pathway: pentose phosphate pathway (carbohydrate degradation) in Shewanella denitrificans (strain OS217 / ATCC BAA-1090 / DSM 15013).
